Reaction: benzoyl-CoA:anthranilate N-benzoyltransferase
KEGG reaction R02453

Equation
Benzoyl-CoA + Anthranilate <=> CoA + N-Benzoylanthranilate

Compounds
- CoA (C00010, C21H36N7O16P3S)
- Anthranilate (C00108, C7H7NO2)
- Benzoyl-CoA (C00512, C28H40N7O17P3S)
- N-Benzoylanthranilate (C03141, C14H11NO3)

Substrate-product pairs
- CoA / Benzoyl-CoA (RC00004)
- Anthranilate / N-Benzoylanthranilate (RC00416)

Enzymes
- anthranilate N-benzoyltransferase (EC 2.3.1.144)

Cross-references
- RHEA: 21603
